# Ammonia transport
Organism: Homo sapiens
Source: UniProt keyword, keyword

Members (4):
- HCN2, RHAG, RHBG, RHCG